EC 3.4.22.B29: calpain 9 (BRENDA)
Reaction: broad endopeptidase specificity
Class: Hydrolases > Acting on peptide bonds (peptidases) > Cysteine endopeptidases
Synonyms: calpain 9, calpain-9, CAPN9, digestive tract-specific calpain, nCL-4

Protein:
- Homo sapiens, Mus musculus [Davis 2007, Chen 2010, Kim 2019]
- CAPN9 (O14815); Homo sapiens [Boeckmann 2003, Yoshikawa 2000, Davis 2014]
- Capn9 (O35920); Rattus norvegicus [Boeckmann 2003]
- Capn9 (O35920) (Dahl salt-sensitive rats); Rattus norvegicus [Markmann 2005]
- Capn9 (Q9D805); Mus musculus, Mus musculus C57/BL6J [Boeckmann 2003]
- Q596C5; Oncorhynchus mykiss [Salem 2006]

Substrates and products:
- peptide + H2O -> hydrolyzed peptide; Rattus norvegicus, Mus musculus, Homo sapiens, Mus musculus C57/BL6J [Boeckmann 2003]

Metals and ions:
- Ca2+ (regulates the enzyme, contains 2 EF-hand calcium-binding domains); Rattus norvegicus, Mus musculus, Homo sapiens [Boeckmann 2003]
- Ca2+ (required for activation); Rattus norvegicus, Oncorhynchus mykiss [Markmann 2005, Salem 2006]

Activators (+):
- Ca2+; Rattus norvegicus, Oncorhynchus mykiss [Markmann 2005, Salem 2006]

Inhibitors (-):
- calpastatin; Rattus norvegicus [Markmann 2005]
- calpeptin (pan-calpain inhibitor); Homo sapiens [Chen 2010]
- NaCl (4% down-regulates the enzyme by more than 50% in the kidney and heart but not in the aorta); Rattus norvegicus [Markmann 2005]
- PD150606 (pan-calpain inhibitor); Homo sapiens [Chen 2010]

Function:
- malfunction (inhibition of CAPN9 expression in MCF7/CEACAM1-4S cells by RNAi or by calpeptin or PD150606 inhibits lumen formation); Homo sapiens [Chen 2010]
- physiological function (TGFbeta-induced mesenchymal transition of a murine breast epithelial cell line is dependent on induction of expression of calpain 9. Mice lacking functional CAPN9 are viable and fertile but show overt protection from bleomycin-induced lung fibrosis, carbon tetrachloride-induced liver fibrosis, and angiotensin II-induced cardiac fibrosis and dysfunction); Mus musculus [Kim 2019]
- physiological function (calpain-9 may play a role in breast cance, low expression is associated with poorer patient clinical outcome following endocrine therapy, but no associations are observed between calpain-9 expression and clinicopathological variables); Homo sapiens [Davis 2014]

Source tissue:
- aorta; Rattus norvegicus [Markmann 2005]
- breast (expression analysis); Homo sapiens [Davis 2014]
- breast cancer cell (expression analysis); Homo sapiens [Davis 2014]
- breast epithelial cell; Homo sapiens [Chen 2010]
- digestive tract; Homo sapiens [Davis 2014]
- gastric cancer cell (suppressed or depleted in gastric cancer cell lines of differentiated and poorly differentiated types); Homo sapiens [Yoshikawa 2000]
- gill; Oncorhynchus mykiss [Salem 2006]
- heart; Rattus norvegicus [Markmann 2005]
- kidney; Rattus norvegicus [Markmann 2005]
- MCF-7 cell; Homo sapiens [Chen 2010]
- MCF-7 cell (transfected with CEACAM1-4S (carcinoembryonic antigen-related cell adhesion molecule 1), a type I membrane protein with a short (12-amino acid) cytoplasmic tail); Homo sapiens [Chen 2010]
- MDCK cell; Mus musculus [Kim 2019]
- NMuMg cell; Mus musculus [Kim 2019]
- stomach; Mus musculus, Homo sapiens [Boeckmann 2003]
- stomach (predominantly expressed in); Rattus norvegicus [Boeckmann 2003]

Crystal structure:
- hanging drop vapor diffusion method, minicalpain 9. The structures of the highly conserved, ubiquitously expressed human calpain 1 and the more tissue specific human calpain 9 indicate that although there are high levels of sequence conservation throughout the calpain family, isolated structures of family members are insufficient to explain the molecular mechanism of activation for this group of proteins; Homo sapiens [Davis 2007]

Application:
- diagnostics (low calpain-9 is associated with adverse disease-specific survival following endocrine therapy in breast cancer, but no associations are observed between calpain-9 expression and clinicopathological variables); Homo sapiens [Davis 2014]
- medicine (differential regulation of calpain 9 plays a role in hypertensive target organ damage); Rattus norvegicus [Markmann 2005]

Names used:
- calpain 9; Rattus norvegicus, Oncorhynchus mykiss [Markmann 2005, Salem 2006]
- calpain-9; Homo sapiens [Chen 2010, Davis 2014]
- CAPN9; Homo sapiens [Chen 2010]

References:
[Boeckmann 2003] Boeckmann, B.; Bairoch, A.; Apweiler, R.; Blatter, M.C.; Estreicher, A.; Gasteiger, E.; Martin M.J.; Michoud, K.; O'Donovan, C.; Phan, I.; Pilbout, S.; Schneider, M. The SWISS-PROT protein knowledgebase and its supplement TrEMBL (2003), Nucleic Acids Res., 31, 365-370.
[Yoshikawa 2000] Yoshikawa, Y.; Mukai, H.; Hino, F.; Asada, K.; Kato, I. Isolation of two novel genes, down-regulated in gastric cancer (2000), Jpn. J. Cancer Res., 91, 459-463.
[Markmann 2005] Markmann, A.; Schaefer, S.; Linz, W.; Loehn, M.; Busch, A.E.; Wohlfart, P. Down-regulation of calpain 9 is linked to hypertensive heart and kidney disease (2005), Cell. Physiol. Biochem., 15, 109-116.
[Salem 2006] Salem, M.; Rexroad, C.E.; Yao, J. Identification of a novel gill-specific calpain from rainbow trout (Oncorhynchus mykiss) (2006), Fish Physiol. Biochem., 32, 1-6.
[Davis 2007] Davis, T.L.; Walker, J.R.; Finerty, P.J.; Mackenzie, F.; Newman, E.M.; Dhe-Paganon, S. The crystal structures of human calpains 1 and 9 imply diverse mechanisms of action and auto-inhibition (2007), J. Mol. Biol., 366, 216-229.
[Chen 2010] Chen, C.J.; Nguyen, T.; Shively, J.E. Role of calpain-9 and PKC-delta in the apoptotic mechanism of lumen formation in CEACAM1 transfected breast epithelial cells (2010), Exp. Cell Res., 316, 638-648.
[Davis 2014] Davis, J.; Martin, S.G.; Patel, P.M.; Green, A.R.; Rakha, E.A.; Ellis, I.O.; Storr, S.J. Low calpain-9 is associated with adverse disease-specific survival following endocrine therapy in breast cancer (2014), BMC Cancer, 14, 995.
[Kim 2019] Kim, D.H.; Beckett, J.D.; Nagpal, V.; Seman-Senderos, M.A.; Gould, R.A.; Creamer, T.J.; MacFarlane, E.G.; Chen, Y.; Bedja, D.; Butcher, J.T.; Mitzner, W.; Rouf, R.; Hata, S.; Warren, D.S.; Dietz, H.C. Calpain 9 as a therapeutic target in TGFbeta-induced mesenchymal transition and fibrosis (2019), Sci. Transl. Med., 11, eaau2814 .